Pathway figure: Unique post-translational oxime formation in the biosynthesis of the azolemycin complex of novel ribosomal peptides from Streptomyces sp. FXJ1.264
Paper: Unique post-translational oxime formation in the biosynthesis of the azolemycin complex of novel ribosomal peptides from Streptomyces sp. FXJ1.264 †Electronic supplementary information (ESI) available: Experimental procedures, spectroscopic and chromatographic data, the proposed functions of genes within the azm gene cluster, the sequence of which has been deposited in the GenBank/EMBL/DDBJ database under the accession no. KT336319. See DOI: 10.1039/c5sc03021h Click here for additional data file.  . Ning Liu, et al. Chem Sci. 2016 Jan 1;7(1):482-488. PMC5518661, F2

Caption: . Organization of the azolemycin biosynthetic gene cluster and proposed pathway for azolemycin biosynthesis in Streptomyces sp. FXJ1.264. It is likely that AzmF produces exclusively the E-oxime and that azolemycin B arises from facile isomerization of the oxime group in azolemycin A. Azolemycin C and D appear to arise from AzmE-catalysed O-methylation of the oxime group in azolemycins A and B, respectively.
